BAFL-BAF-LAP2beta complex
Homo sapiens, CORUM

BAF-L forms ternary complexes in vitro with BAF and LAP2beta through heterodimerization with BAF.

Functions: nucleus; chromatin organization
Cell line: HeLa cells
Purification: coimmunoprecipitation; pull down
Reference: PMID 16337940

Subunits (3):
- BANF1 (barrier to autointegration nuclear assembly factor 1): Barrier-to-autointegration factor
- BANF2 (BANF family member 2): Barrier-to-autointegration factor-like protein
- TMPO (thymopoietin): Lamina-associated polypeptide 2, isoforms beta/gamma
